RAB5A: pathway-derived functional interactions
Reactome functional interaction network. Organism: Homo sapiens.

- RAB5A acts on [activation, same complex, shared input] ARRB1, ARRB2, EGF, EGFR.
- RAB5A acts on [activation] CDH1, CTNNA1, CTNNB1, CXCL8, CXCR1, CXCR2, MET.
- RAB5A is acted on by [activation, catalysis] RIN1, RIN2.
- RAB5A is acted on by [activation, same complex, shared input] USP6NL.
- RAB5A is acted on by [activation] EPS8, PDGFB, PDGFRB, SRC.
- RAB5A is acted on by [catalysis, same complex] GAPVD1, RABGEF1.
- RAB5A is acted on by [catalysis] ALS2, ALS2CL, RIN3.
- RAB5A is functionally linked, without direction, to [same complex, same reaction, shared input] DNM2.
- RAB5A is functionally linked, without direction, to [same complex, shared input] AAK1, ACTN4, ACTR2, ACTR3, ADRB2, AGFG1, AMPH, AP2A1, AP2A2, AP2B1, AP2M1, AP2S1, APOB, AREG, ARPC1A, ARPC2, ARPC3, ARPC4, ARPC5, AVP, AVPR2, BIN1, BTC, CBL, CD3D, CD3G, CD4, CFTR, CHM, CHML, CHRM2, CLTA, CLTC, CTTN, DAB2, DNAJC6, DVL2, EPGN, EPN1, EPN2, EPS15, EPS15L1, EREG, FNBP1, FNBP1L, FZD4, GAK, GDI1, GRB2, HBEGF, HGS, HIP1, HIP1R, IGF2R, IL7R, ITSN1, KIAA0319, LDLR, LDLRAP1, LRP2, M6PR, NECAP1, OCRL, PACSIN2, PICALM, RAB14, RAB4A, RABGGTA, RABGGTB, RBSN, REPS1, REPS2, RPS27A, RUFY1, SCARB2, SGIP1, SH3GL2, SH3KBP1, SLC18A3, SLC2A8, SNX9, STAM, STAM2, STON2, SYNJ1, SYNJ2, SYT1, SYT2, SYT9, TBC1D3, TF, TFRC, TGFA, TGOLN2, TRIP10, UBA52, UBB, UBC, VAMP2, VAMP3, VAMP4, VAMP7, VAMP8, VPS45, WASL, WNT5A.
- RAB5A is functionally linked, without direction, to [same complex] GDI2, GGA1, GGA2, GGA3, RABEP1.
- RAB5A is functionally linked, without direction, to [same reaction] DNM1.